MNXR165532: 4'-methoxyisoflavone 2'-hydroxylase

Reaction: reduced [NADPH--hemoprotein reductase] (MNXM1090405) + formononetin (MNXM1232) + O2 (MNXM735438) = oxidized [NADPH--hemoprotein reductase] (MNXM1090406) + 2'-hydroxyformononetin (MNXM1795) + H2O (WATER)
Not balanced or not checked.
Compounds:
- reduced [NADPH--hemoprotein reductase] (MNXM1090405; rheaG:11964)
- formononetin (MNXM1232; chebi:77688), C16H11O4, charge -1, SMILES COC1=CC=C(C2=COC3=CC([O-])=CC=C3C2=O)C=C1
- O2 (MNXM735438; chebi:15379), O2, charge 0, SMILES O=O
- oxidized [NADPH--hemoprotein reductase] (MNXM1090406; rheaG:11965)
- 2'-hydroxyformononetin (MNXM1795; chebi:77687), C16H11O5, charge -1, SMILES COC1=CC(O)=C(C2=COC3=C(C=CC([O-])=C3)C2=O)C=C1
- H2O (WATER; mnx:WATER), H2O, charge 0, SMILES [H]O[H]
EC numbers: 1.14.14.89 (4'-methoxyisoflavone 2'-hydroxylase); 1.14.14.90 (isoflavone 2'-hydroxylase)

The same reaction in each source database:
- Rhea 12388: formononetin + reduced [NADPH--hemoprotein reductase] + O2 = 2'-hydroxyformononetin + oxidized [NADPH--hemoprotein reductase] + H2O + H(+)
